Pathway: L-valine biosynthesis
Organism: Caldivirga maquilingensis (strain ATCC 700844 / DSM 13496 / JCM 10307 / IC-167)

Class: Amino-acid biosynthesis

Sub-pathway: L-valine from pyruvate
Step 2 of 4: Ketol-acid reductoisomerase (NADP(+)), gene ilvC (Cmaq_1168), UniProt A8MDY9, EC 1.1.1.86
  (2R)-2,3-dihydroxy-3-methylbutanoate + NADP(+) = (2S)-2-acetolactate + NADPH + H(+) [RHEA:22068]
  (2R,3R)-2,3-dihydroxy-3-methylpentanoate + NADP(+) = (S)-2-ethyl-2-hydroxy-3-oxobutanoate + NADPH + H(+) [RHEA:13493]
  Cofactors: Mg(2+)
  Evidence for the pathway: by sequence model
